Regulon: FMN regulon
Species: Shewanella piezotolerans WP3
Database: RegPrecise 3
Biological process: Riboflavin biosynthesis
Effector: Flavin mononucleotide
Regulator family: RF00050
Regulog: FMN - Shewanellaceae
Regulator type: RNA regulatory element
Size: 1 genes in 1 operons
Method: comparative genomics reconstruction; positions are relative to the first gene's start codon

Regulated operons:
Operon ribB
  Element: TGCTGCGCACTATGT... at -242 (score 45.9)
  ribB (swp_0169): 3,4-dihydroxy-2-butanone 4-phosphate synthase
